The Tentonin or TMEM150 (TMEM150) Family (TC 8.A.113)

Transporter Classification Database family. Class 8: Accessory Factors Involved in Transport; subclass 8.A: Auxiliary transport proteins. 9 transport systems.

8.A.113.1.1  TMEM150c/Tentonin 3 of 249 aas and 6 TMSs. According to Anderson et al. 2018, it reglulates channels such as Piezo 1 and Piezo 2. According to Hong et al. 2017, it has inherent channel activity, but Ojeda-Alonso et al. 2022 could not demonstrate this, Nevertheless, Pak et al. 2024 showed that tentonin 3 is a pore-forming subunit of a slow inactivation mechanosensitive channel. They reported that tentonin 3/TMEM150C (TTN3) confers mechanically activating (MA) currents with slow inactivation kinetics in somato- and barosensory neurons. Thus, purified TTN3 proteins incorporated into the lipid bilayer displayed spontaneous and pressure-sensitive channel currents. These MA currents were conserved across vertebrates and differ from Piezo1 in activation threshold and pharmacological response. Deep neural network structure prediction programs coupled with mutagenetic analysis predicted a rectangular-shaped, tetrameric structure with six transmembrane helices and a pore at the inter-subunit center. The putative pore aligned with two helices of each subunit and had constriction sites whose mutations changed the MA currents. These findings suggest that TTN3 is a pore-forming subunit of a distinct slow inactivation MA channel, potentially possessing a tetrameric structure (Pak et al. 2024). It appears that Tentonin 3 may both modify some channels and be one as well. Kang and Lee 2024 have confirmed the ion channel activity of tentonin and examined its structure.
  Example: TMEM150c of Homo sapiens
  Protein: TMEM150C (B9EJG8) - Transmembrane protein 150C - Homo sapiens (Human) - 6 TMS - Cell membrane / Multi-pass membrane protein

8.A.113.1.2  TMEM150a of 271 aas and 6 TMSs. Regulates localization of phosphatidylinositol 4-kinase (PI4K) to the plasma membrane (Chung et al. 2015). Acts as a regulator of phosphatidylinositol 4-phosphate (PtdIns4P) synthesis (Chung et al. 2015). May also play a role in fasting-induced catabolism.
  Example: TMEM150a of Homo sapiens
  Protein: TMEM150A (Q86TG1) - Transmembrane protein 150A - Homo sapiens (Human) - 6 TMS - Cell membrane / Multi-pass membrane protein

8.A.113.1.3  TMEM150b of 233 aas and 6 TMSs. Modulator of macroautophagy that causes accumulation of autophagosomes under basal conditions and enhances autophagic flux. Represses cell death and promotes long-term clonogenic survival of cells grown in the absence of glucose in a macroautophagy-independent manner (Mrschtik et al. 2015). May have some role in extracellular matrix engulfment or growth factor receptor recycling, both of which can modulate cell survival.
  Example: TMEM150b of Homo sapiens
  Protein: TMEM150B (A6NC51) - Modulator of macroautophagy TMEM150B - Homo sapiens (Human) - 6 TMS - Cell membrane / Multi-pass membrane protein

8.A.113.1.4  Uncharacterized TMEM150 homologue of 252 aas and 6 TMSs.
  Example: UP of Schistosoma japonicum (Blood fluke)
  Protein: Q86F93 - Clone ZZZ42 mRNA sequence - Schistosoma japonicum (Blood fluke) - 6 TMS

8.A.113.1.5  Uncharacterized DNA damage-regulated autophagy modulator protein 2 of 243 aas and 6 TMSs.
  Example: UP of Anoplophora glabripennis (Asian longhorned beetle)
  Protein: XP_018564124.1 - DNA damage-regulated autophagy modulator protein 2 - Anoplophora glabripennis - 6 TMS

8.A.113.1.6  Uncharacterized TMEM150b-like protein of 251 aas and 6 TMSs.
  Example: UP of Branchiostoma belcheri (Belcher's lancelet) Isolated from sea water.
  Protein: XP_019615336.1 - PREDICTED: transmembrane protein 150B-like - Branchiostoma belcheri - 6 TMS

8.A.113.1.7  Uncharacterized protein of 268 aas and 6 TMSs.
  Example: UP of Pristionchus pacificus (Parasitic nematode)
  Protein: PDM67745.1 - hypothetical protein PRIPAC_45789 - Pristionchus pacificus - 6 TMS

8.A.113.1.8  DNA damage-regulated autophagy modulator protein 1, DRAM1, of 238 aas and 6 TMSs. It is found in the membranes of intracellular organelles including lysosomes, the ER and the golgi apparatus. Loss results in golgi fragmentation (Wei et al. 2019).
  Example: DRAM1 of Homo sapiens
  Protein: DRAM1 (Q8N682) - DNA damage-regulated autophagy modulator protein 1 - Homo sapiens (Human)

8.A.113.1.9  DRAM2 or TMEM77 of 266 aas and 6 TMSs. In the retina, might be involved in the process of photoreceptor cells renewal and recycling to preserve visual function (El-Asrag et al. 2015). Induces apoptotic cell death when coexpressed with DRAM1 (TC# 8/A/113/1/8) (Park et al. 2009).
  Example: DRAM2 of Homo sapiens
  Protein: DRAM2 (Q6UX65) - DNA damage-regulated autophagy modulator protein 2 - Homo sapiens (Human) - 6 TMS - Lysosome membrane / Multi-pass membrane protein